Automatic matches of the figure's words to Homo sapiens gene names (unchecked): ADSL, MAL, PDK1, PC, CIT, ACO1, ACO2, IDH1, IDH2

Caption: Hypoxia‐induced changes in mitochondrial metabolism. Changes that have been described to occur in human mitochondria under hypoxia are shown on a background of normoxic metabolism. Hypoxia‐induced changes in pathway use are shown as thicker lines, while the reversal of succinate dehydrogenase (SDH) activity is shown as a blue line. Metabolic enzymes are shown in red. Abbreviations: AcCoA, acetyl CoA; ACO1, cytosolic aconitase; ACO2, mitochondrial aconitase; ADSS, adenylosuccinate synthetase; ADSL, adenylosuccinate lyase; a‐KG, α‐ketoglutarate; a‐KGDH, α‐ketoglutarate dehydrogenase; Asp, aspartate; Cit, citrate; FAD+, flavin adenine dinucleotide; FADH2, reduced flavin adenine dinucleotide; Fum, fumarate; Glc, glucose; Gln, glutamine; Glu, glutamate; IDH1, cytosolic isocitrate dehydrogenase; IDH2, mitochondrial isocitrate dehydrogenase; Lac, lactate; LDH, lactate dehydrogenase; Mal, malate; NAD+, nicotinamide adenine dinucleotide; NADH, reduced nicotinamide adenine dinucleotide; OAA, oxaloacetate; PC, pyruvate carboxylase; PDH, pyruvate dehydrogenase; PDK1, pyruvate dehydrogenase kinase 1; Pyr, pyruvate; ROS, reactive oxygen species; Suc, succinate.
Paper: Mitochondrial metabolic remodeling in response to genetic and environmental perturbations. Kate E.R. Hollinshead, et al. Wiley Interdiscip Rev Syst Biol Med. 2016 Jul-Aug;8(4):272-285. PMC4982039, F1
Pathway figure: Hypoxia‐induced changes in mitochondrial metabolism
